# FMN regulon

Organism: Streptococcus mitis B6
Source: RegPrecise 3
Regulator type: RNA regulatory element
Size: 2 genes in 1 operons
Method: comparative genomics reconstruction; positions are relative to the first gene's start codon

Regulated operons:
Operon ribU-SP_0489
  Element: TCCTTCTCTTTAAAG... at -250 (score 52)
  ribU (smi_1807): Substrate-specific component RibU of riboflavin ECF transporter
  SP_0489 (smi_1806): Membrane-associated phospholipid phosphatase

Biological process: Riboflavin biosynthesis
Effector: Flavin mononucleotide
Regulator family: RF00050
Regulog: FMN - Streptococcaceae
